Sgip1 (MGI:MGI:1920344)
GO-CAM causal activity model. Organism: Mus musculus.

Annotated activities:
- Sgip1 acts causally upstream of or within plasma membrane tubulation [direct assay: PMID 17626015]
- Sgip1 acts causally upstream of or within positive regulation of receptor-mediated endocytosis (occurs in neuroblast (sensu Vertebrata)) [mutant phenotype: PMID 17626015]
- Sgip1 has phospholipid binding [direct assay: PMID 17626015]
- Sgip1 has protein binding; input Canx [physical interaction: PMID 21747946]
- Sgip1 has protein binding; input Eps15 [physical interaction: PMID 17626015]
- Sgip1 has tubulin binding [physical interaction: PMID 17626015]
Other statements:
- Sgip1 (located in clathrin-coated vesicle (part of neuroblast (sensu Vertebrata))) [direct assay: PMID 17626015]